Possible Homo sapiens genes, matched automatically to the figure's text: BDNF, BDNF-AS, CUX1, HCLS1, TCF3, TNFRSF1B, KHSRP, PSIP1, SIGLEC7, NTRK2

Caption: The synthesis pathway of BDNF. The primary sequence of pre-pro-BDNF is divided into functionally active isoforms of pro-domain, pro-BDNF, and m-BDNF, each of which exhibits specific affinity for a particular type of receptor. M-BDNF binds with high affinity to the TrkB receptor, and pro-BDNF is secreted as a functional protein that binds to the p75 NTR-sortilin receptor complex. The Val66Met polymorphism of BDNF can alter the structure of the pro-domain, modulate neuronal morphology, and induce the retraction of neuronal growth cones.
Paper: Effect of acupuncture on BDNF signaling pathways in several nervous system diseases. Chenxin Miao, et al. Front Neurol. 2023;14:1248348. PMC10536971, F1
Pathway figure: Effect of acupuncture on BDNF signaling pathways in several nervous system diseases
